# RAB5A
Type: protein
Organism: Homo sapiens
Identifier: P20339
Protein name: Ras-related protein Rab-5A

Curated causal relations that act on it:
1. ALS2 (Alsin) up-regulates the activity of RAB5A by binding.
  Evidence (PMID 30485418; Homo sapiens, HeLa cell): ALS2 activates Rab5 on macropinosomes. Rab5 is activated and concurrently recruited to macropinosomes during ruffle closure. ALS2 depletion abolishes transient Rab5 activation on macropinosomes, while ALS2 is recruited to macropinosomes simultaneously with Rab5 activation. Thus, we conclude ALS2 activates Rab5 on macropinosomes.
2. RABEP1 (Rab GTPase-binding effector protein 1) up-regulates RAB5A by binding.
  Evidence (PMID 11452015; Homo sapiens): We have previously shown that rab5, which regulates various steps of transport along the early endocytic pathway, is activated by a complex consisting of rabex-5, a rab5 nucleotide exchange factor, and the effector rabaptin-5.
3. RABGEF1 (Rab5 GDP/GTP exchange factor) up-regulates RAB5A by binding.
  Evidence (PMID 11452015; Homo sapiens): We have previously shown that rab5, which regulates various steps of transport along the early endocytic pathway, is activated by a complex consisting of rabex-5, a rab5 nucleotide exchange factor, and the effector rabaptin-5.
4. SUN2 (SUN domain-containing protein 2) up-regulates the activity of RAB5A by binding.
  Evidence (PMID 10818110; Homo sapiens, HeLa cell): Rab5ip represents a novel rab5 interacting protein that may function on endocytic vesicles as a receptor for rab5-GDP and participate in the activation of rab5
5. RABGEF1 (Rab5 GDP/GTP exchange factor) up-regulates the activity of RAB5A as a guanine nucleotide exchange factor.
  Evidence (PMID 27411398; Mus musculus): AP-1/sigma1A-ArfGAP1-Rabex-5 complex formation leads to more endosomal Rabex-5 and enhanced, Rab5GTP-stimulated Vps34 PI3-kinase activity, which is essential for multivesicular body endosome formation.
6. RABGGTA (Geranylgeranyl transferase type-2 subunit alpha) up-regulates the activity of RAB5A by lipidation.
  Evidence (PMID 18532927; Homo sapiens, HEK-293 cell): Prenylation (or geranylgeranylation) of Rab GTPases is catalysed by RGGT (Rab geranylgeranyl transferase) and requires REP (Rab escort protein). In the classical pathway, REP associates first with unprenylated Rab, which is then prenylated by RGGT. In the alternative pathway, REP associates first with RGGT; this complex then binds and prenylates Rab proteins. Rab GTPases need to be geranylgeranylated on either one or two cysteine residues in their Ctermini in order to localize to the correct intracellular membrane and be functional
7. RABGGTB (Geranylgeranyl transferase type-2 subunit beta) up-regulates the activity of RAB5A by lipidation.
  Evidence (PMID 18532927; Homo sapiens, HEK-293 cell): Prenylation (or geranylgeranylation) of Rab GTPases is catalysed by RGGT (Rab geranylgeranyl transferase) and requires REP (Rab escort protein). In the classical pathway, REP associates first with unprenylated Rab, which is then prenylated by RGGT. In the alternative pathway, REP associates first with RGGT; this complex then binds and prenylates Rab proteins. Rab GTPases need to be geranylgeranylated on either one or two cysteine residues in their Ctermini in order to localize to the correct intracellular membrane and be functional
8. LYST (Lysosomal-trafficking regulator) down-regulates the activity of RAB5A by binding.
  Evidence (PMID 33725482; Drosophila melanogaster): Mauve interacts with Rab5, Msps, and gamma-tubulin Mauve/LYST opposes Rab5, which promotes vesicle fusion affecting PCM recruitment